3-hydroxypropionate dehydrogenase
KEGG ortholog K28060
Symbol: dddA

[Reactions catalysed]
  3-Hydroxypropanoate <=> 3-Oxopropanoate (R13457)

[Pathways]
  Propanoate metabolism (map00640)
  Metabolic pathways (map01100)
  Microbial metabolism in diverse environments (map01120)

[Modules]
  Dimethylsulfoniopropionate (DMSP) degradation, cleavage pathway, DMSP => acetyl-CoA (M00991)
  Dimethylsulfoniopropionate (DMSP) degradation, cleavage pathway, DMSP => acrylate => acetyl-CoA (M00992)
